MNXR205522: reaction in the MetaNetX namespace

Reaction: NADH (MNXM10) + 3-oxo-(8Z,11Z,14Z)-eicosatrienoyl-CoA (MNXM166236) + 5 H(+) (MNXM1) = 3-Icosa-8,11,14-trienoyl-CoA (MNXM1554455) + NAD(+) (MNXM8)
Mass and charge balanced.
Compounds:
- NADH (MNXM10; chebi:57945), C21H27N7O14P2, charge -2, SMILES NC(=O)C1=CN([C@@H]2O[C@H](COP(=O)([O-])OP(=O)([O-])OC[C@H]3O[C@@H](N4C=NC5=C4N=CN=C5N)[C@H](O)[C@@H]3O)[C@@H](O)[C@H]2O)C=CC1
- 3-oxo-(8Z,11Z,14Z)-eicosatrienoyl-CoA (MNXM166236; chebi:71481), C41H62N7O18P3S, charge -4, SMILES CCCCC/C=C\C/C=C\C/C=C\CCCCC(=O)CC(=O)SCCNC(=O)CCNC(=O)[C@H](O)C(C)(C)COP(=O)([O-])OP(=O)([O-])OC[C@H]1O[C@@H](N2C=NC3=C2N=CN=C3N)[C@H](O)[C@@H]1OP(=O)([O-])[O-]
- H(+) (MNXM1; mnx:PROTON), H, charge 1, SMILES [H+]
- 3-Icosa-8,11,14-trienoyl-CoA (MNXM1554455; hmdb:HMDB0301360), C41H68N7O18P3S, charge 0, SMILES CCCCCC=CCC=CCC=CCCCCC(O)CC(=O)SCCNC(=O)CCNC(=O)C(O)C(C)(C)COP(=O)(O)OP(=O)(O)OCC1OC(N2C=NC3=C(N)N=CN=C32)C(O)C1OP(=O)(O)O
- NAD(+) (MNXM8; chebi:57540), C21H26N7O14P2, charge -1, SMILES NC(=O)C1=CC=C[N+]([C@@H]2O[C@H](COP(=O)([O-])OP(=O)([O-])OC[C@H]3O[C@@H](N4C=NC5=C4N=CN=C5N)[C@H](O)[C@@H]3O)[C@@H](O)[C@H]2O)=C1

The same reaction in each source database:
- VMH HMR_3450: Nicotinamide adenine dinucleotide + 3(S)-hydroxy-dihomo-gama-linolenoyl-CoA => h + Nicotinamide adenine dinucleotide - reduced + 3-oxo-dihomo-gama-linolenoyl-CoA
- VMH RE2987X: Nicotinamide adenine dinucleotide + 3(S)-hydroxy-dihomo-gama-linolenoyl-CoA => h + Nicotinamide adenine dinucleotide - reduced + 3-oxo-dihomo-gama-linolenoyl-CoA
